Organism: Homo sapiens

Steps, following the curated links (steps without a link are placed after those that make their inputs):

(1) F-actin capping protein is a heterodimer
Reaction: CAPZB + CAPZA → F-actin capping protein
Takes place in: cytosol
F-actin-capping protein binds in a Ca2+-independent manner to the fast growing ends of actin filaments (barbed end) thereby blocking the exchange of subunits. Unlike other capping proteins (such as gelsolin and severin), they do not sever actin filaments.
Where:
  CAPZA = any of CAPZA1, CAPZA2
  F-actin capping protein = complex of CAPZB, CAPZA
PMID: 9331217
Next: step 2, step 3

(2) LRRC16A binds F-actin capping protein
Reaction: LRRC16A (CARMIL1) + F-actin capping protein → LRRC16A:F-actin capping protein
Takes place in: cytosol
Leucine rich repeat-containing protein 16A (CARMIL homolog) binds F-actin capping protein (CP) with high affinity, significantly decreasing the affinity of CP for actin barbed ends. Actin polymerization occurs at the barbed end; proteins like CP that cap the barbed end inhibit elongation. Inhibition of CP therefore enhances the rate of barbed-end actin polymerization.
In cells, GFP-LRRC16A was seen to be concentrated in lamellipodia and increased the fraction of cells with large lamellipodia. Decreasing LRRC16A levels with siRNA lowered F-actin levels, decreased lamellipodia protrusion and slowed cell migration.
Where:
  LRRC16A:F-actin capping protein = complex of LRRC16A (CARMIL1), F-actin capping protein
PMID: 16054028, 20625546
Next: step 3

(3) F-actin capping protein binds to the barbed end of elongating F-actin
Reaction: F-actin capping protein + f-actin → F-actin capping protein:f-actin
Takes place in: cytosol
Actin capping protein (CP) was named for its ability to bind the barbed ends of actin filaments. CP inhibits the addition and loss of actin subunits at the barbed end and is important for the dynamics of actin filament assembly, and therefore important for the control of cell shape and movement. CP was called beta-actinin when first characterized and purified from muscle (Maruyama 1966). Actin polymerization is controlled by a large cellular excess of capping proteins which bind to the barbed end of actin filaments preventing elongation.
Where:
  F-actin capping protein:f-actin = complex of F-actin capping protein, f-actin
PMID: 18544499, 5971860

(4) NFE2 is a heterodimer
Reaction: Small Maf family members + NFE2 → NF-E2
Takes place in: nucleoplasm
NF-E2 is a heterodimer consisting of a hematopoietic-specific subunit NFE2-p45, a member of the cap and collar (CNC) family, and a more widely expressed small subunit which can be any of the three small members of the Maf protein family MafF, MafG OR MafK (Motohashi et al. 1997). MafG and MafK are the predominant small Maf molecules in erythroid cells and megakaryocytes (Shavit et al. 1998).
NF-E2 binds to an extended AP-1-like element, TGCTGA(G/C)TCA, which is found in the locus control regions (LCRs) of the alpha- and beta-globin genes and in the promoters of several heme biosynthetic enzyme genes (see Motohashi et al. 1997). NF-E2 binding sites in the DNase I hypersensitive site 2 (HS2) of the beta-globin LCR are essential for its enhancer activity (Ney et al. 1990, Talbot & Grosveld 1991).
NFE2-p45 null mice have a mild defect in globin gene expression, suggesting that other members of the CNC protein family can substitute for function in vivo (Shivdasani & Orkin 1995).
Where:
  Small Maf family members = any of MAFF, MAFG, MAFK
  NF-E2 = complex of Small Maf family members, NFE2
PMID: 7567998, 9679061, 9224592, 2116990, 1902783, 2235483
Next: step 5

(5) NFE2 binds the beta globin locus control region
Reaction: Promotor region of beta-globin + NF-E2 → NF-E2:Promoter region of beta-globin
Takes place in: nucleoplasm
The human beta-globin locus control region (LCR) controls expression of the beta-globin gene family. It consists of four erythroid-cell-specific DNase I hypersensitive sites, HS1-4. DNAse I HS sites are thought to represent nucleosome-free regions of DNA which are available to trans-acting factors. NF-E2 binds two tandem AP1-like sites in HS2 which form the core of its enhancer activity. Interaction of NF-E2 with HS2 allows a second erythroid factor, GATA-1, to bind its nearby sites.
Where:
  NF-E2:Promoter region of beta-globin = complex of Promotor region of beta-globin, NF-E2
PMID: 8816476
Next: step 6

(6) Expression of globin genes under control of the beta globin control region
Reaction: Globin genes [nucleoplasm] → HBG2 [cytosol] + HBD [cytosol] + HBB [cytosol] + HBE1 [cytosol] + HBG1 [cytosol]
Activated by: NF-E2:Promoter region of beta-globin [nucleoplasm]
The human beta-globin locus consists of five genes encoding the beta globin gene but also delta, gamma-A, gamma-G and epsilon globin. All of these genes are controlled by the beta globin locus control region.
Where:
  Globin genes = any of HBD gene, HBB gene, HBG1 gene, HBG2 gene, HBE1 gene
PMID: 11895428, 2649166

(7) IRF1 binds the promoters of Interferon alpha and beta
Reaction: IFNB1 gene + IFNA genes + 2 IRF1 → IRF1:Promotors of IFN alpha, IFN beta
Takes place in: nucleoplasm
Interferon regulatory factor-1 (IRF-1) is a positive transcription factor for genes involved in immune response, cell growth regulation and apoptosis in mammalian cells. Many agents such as viruses, interferon (IFN), double-stranded RNA (dsRNA), and proinflammatory cytokines induce IRF-1 transcription. IRF-1 transcriptionally activates many IRF-1-regulated genes during normal physiological and pathological conditions, including interferon-beta and alpha (Escalante et al. 1998, Harada et al. 1990), iNOS, COX-2, VCAM-1, IL-12, IL-15, CIITA, Caspase-1 and Caspase-7 (Upreti & Rath 2005).
Where:
  IFNA genes = any of IFNA1 gene (IFNA13), IFNA10 gene, IFNA14 gene, IFNA16 gene, IFNA17 gene, IFNA2 gene, IFNA21 gene, IFNA4 gene, IFNA5 gene, IFNA6 gene, IFNA7 gene, IFNA8 gene
  IRF1:Promotors of IFN alpha, IFN beta = any of IRF-1:IFN-alpha promoter, IRF1:Promoter region of IFN beta
  IRF-1:IFN-alpha promoter = complex of IFNA genes, IRF1
  IRF1:Promoter region of IFN beta = complex of IFNB1 gene, IRF1
PMID: 16022283, 9422515, 3409321, 2208287
Next: step 9

(8) IRF2 binds the promoters of Interferon alpha and beta
Reaction: IFNB1 gene + 2 IRF2 + IFNA genes → IRF2:promoters of INF alpha, INF beta
Takes place in: nucleoplasm
Interferon regulatory factor 2 (IRF-2) represses the action of IRF-1 on type I interferon genes (Harada et al, 1989, 1990; Palombella & Maniatis, 1992) by competing with IRF-1 for binding at the PRDI site.
Where:
  IRF2:promoters of INF alpha, INF beta = any of IRF2:Promoter region of INF alpha, IRF2:Promoter region of INF beta
  IRF2:Promoter region of INF alpha = complex of IRF2, IFNA genes
  IRF2:Promoter region of INF beta = complex of IFNB1 gene, IRF2
PMID: 2475256, 1630448
Next: step 9

(9) Expression of Interferon-alpha and beta
Reaction: Type-I IFN genes [nucleoplasm] → IFNA/B [extracellular region]
Activated by: IRF1:Promotors of IFN alpha, IFN beta [nucleoplasm] (active unit: IRF1)
Inhibitors (-): IRF2:promoters of INF alpha, INF beta [nucleoplasm] (active unit: IRF2)
The Interferon alpha and beta genes are transcribed and translated yielding IFNA and IFNB which are secreted. This process is positively regulated by Interferon Regulatory Factor 1 and negatively regulated by Interferon Regulatory Factor 2, which compete for binding to the same regulatory element (Harada et al. 1989).
Where:
  Type-I IFN genes = any of IFNB1 gene, IFNA genes
  IFNA/B = any of IFNA, IFNB1
  IFNA = any of IFNA10, IFNA14, IFNA16, IFNA17, IFNA2, IFNA21, IFNA4, IFNA5, IFNA6, IFNA7, IFNA8, IFNA1
PMID: 2475256, 20627800

(10) RAD51B binds RAD51C
Reaction: RAD51C + RAD51B → RAD51B:RAD51C
Takes place in: nucleoplasm
The Rad51-like proteins Rad51B and Rad51C form a highly stable complex. This complex assists Rad51 in the early stages of homologous recombination.
Where:
  RAD51B:RAD51C = complex of RAD51C, RAD51B
PMID: 12427746, 15902993, 11744692
Next: step 11

(11) RAD51B:RAD51C binds single-stranded DNA
Reaction: RAD51B:RAD51C + Single-stranded DNA → RAD51B:RAD51C:Single-stranded DNA
Takes place in: nucleoplasm
The complex of Rad51B and Rad51C binds single-stranded DNA and hydrolyses ATP (Sigurdsson et al. 2001). Rad51B and Rad51C are both required for recombination and DNA double-strand break repair in vivo. The complex cannot substitute for RPA but enhances Rad51/RPA mediated repair. The proposed mechanism for this is that Rad51b:Rad51C partially overcomes the suppressive effect of RPA on Rad51-catalyzed DNA pairing and strand exchange; RPA is an important accessory factor for Rad51-mediated homologous DNA pairing and strand exchange, but it can also compete with Rad51 for binding sites on the ssDNA template, which, when allowed to occur, suppresses pairing and strand exchange efficiency markedly (Sung et al. 2000).
Where:
  RAD51B:RAD51C:Single-stranded DNA = complex of RAD51B:RAD51C, Single-stranded DNA
PMID: 10915877, 11751636

(12) EHD proteins interact with Rabenosyn-5
Reaction: C-terminal EH domain containing proteins + ZFYVE20 (RBSN) → C-terminal EH domain containing proteins:Rabenosyn-5
Takes place in: endosome membrane
The four human EH domain-containing proteins (EHD1-4) are a distinct highly-homologous subfamily of the Eps15-homology (EH) domain family. They are distinct from most other EH family members in having the EH-domain at the C-terminus (Naslavsky & Caplan 2005). EH domains interact with other proteins; peptides containing Asp-Pro-Phe (NPF) motifs are major targets for EH-domain binding (Salcini et al. 1997).
EH domain family proteins have regulatory roles in endocytic membrane transport events (Naslavsky & Caplan 2005); the EHD subfamily is believed to regulate endocytic recycling (George et al. 2007). All four human EHD proteins can rescue the vacuolated intestinal phenotype observed when the C. elegans orthologue rme-1 is mutated (George et al. 2007).
Over 20 interaction partners have been reported for the C-terminal EHD proteins including clathirin, syndaptins and Arp2/3 (see Naslavsky & Caplan 2005). EHD1-3 all interact with Rabenosyn-5 (Rab5), a Rab5 effector (Naslavsky et al. 2004).
Where:
  C-terminal EH domain containing proteins = any of EHD1, EHD2, EHD3
  C-terminal EH domain containing proteins:Rabenosyn-5 = complex of C-terminal EH domain containing proteins, ZFYVE20 (RBSN)
PMID: 16155252, 9303539, 15020713, 17233914
Next: step 13

(13) Rabenosyn-5 connects Rab5 to VPS-45
Reaction: RAB5A + VPS45 + ZFYVE20 (RBSN) → Rabenosyn-5:VPS-45
Takes place in: endosome membrane
The small GTPase Rab5 regulates membrane traffic into and between early endosomes by specifically recruiting cytosolic effector proteins to their site of action on early endosomal membranes. Rab5 occupies a restricted membrane subdomain on endosomes that has distinct biochemical features when compared with neighboring subcompartments (Sonnichsen et al. 2000). Rab5 is believed to form this subdomain by recruiting the specific PI3 kinase VPS-45, causing localized production of PI-3-phosphate (PI-3P) (Christoforidis et al. 1999). Rabenosyn-5 is a Rab5 effector, recruited in a phosphatidylinositol-3-kinase dependent fashion to early endosomes where it serves as a molecular link between VPS-45 and Rab5.
Where:
  Rabenosyn-5:VPS-45 = complex of RAB5A, VPS45, ZFYVE20 (RBSN)
PMID: 10811830, 10559924, 11062261

(14) DOCKs bind to RhoGEFs
Reaction: DOCK-GEFs + RAC1, CDC42 → DOCK-GEFs:RAC1, CDC42
Takes place in: cytosol
Members of the Dedicator of cytokinesis (DOCK) family, also known as the Dock180 superfamily, are Rho GTPase guanine nucleotide exchange factors (GEFs), modulating Rho GTPase activity (Cote & Vuori 2002). All eleven human members share the presence of two evolutionarily conserved protein domains, termed DHR-1 and DHR-2 (Cote & Vuori 2007). The DHR-2 domains of several DOCKs interact with the nucleotide-free forms of Rho GTPases, intermediates in the catalytic reaction leading to the exchange of GDP for GTP. DHR-2 domains have been shown necessary and sufficient to promote specific guanine nucleotide exchange on various Rho GTPases, both in vitro and in vivo. Inactivation of the DHR-2 domain in DOCK1 (Dock180) has been shown to block Rac activation, cell migration and phagocytosis (Brugnera et al. 2002, Grimsley et al. 2004, Cote & Vuori 2002). The DHR-1 domain of DOCK1 was shown to mediate a specific interaction with PIP2 and PIP3 signaling lipids in vitro and in cells (Cote et al. 2005). Mutations of the DOCK1 DHR-1 domain blocked Rac-dependent cell elongation and cell migration suggesting that the role of DHR-1 is to position DOCK1 at sites of PIP3 production by PI3-kinase, coupling this to Rac signaling (Cote & Vuori 2007).
Where:
  DOCK-GEFs = any of DOCK1, DOCK9, DOCK11, DOCK6, DOCK8, DOCK2, DOCK3, DOCK4, DOCK5, DOCK7, DOCK10
  RAC1, CDC42 = any of RAC1, CDC42
  DOCK-GEFs:RAC1, CDC42 = complex of DOCK-GEFs, RAC1, CDC42
PMID: 14638695, 17027967, 17196961, 16025104, 15247287, 15710388, 17765544, 12432077, 12134158

(15) ITPK1 converts Ins-1,3,4-P3 to Ins-1,3,4,5-P4
Reaction: I(1,3,4)P3 + ATP → ADP + I(1,3,4,5)P4
Takes place in: cytosol
Enzyme or catalyst: ITPK1, inositol-1,3,4-trisphosphate 5-kinase activity (EC 2.7.1.159)
Inositol-tetrakisphosphate 1-kinase (ITPK1) phosphorylates Ins(1,3,4)P3 on O-5 to form Ins(1,3,4,5)P4.
Where:
  I(1,3,4)P3 = 1D-myo-inositol 1,3,4-trisphosphate(6-)
  I(1,3,4,5)P4 = 1D-myo-inositol 1,3,4,5-tetrakisphosphate(8-)
PMID: 11042108, 18272466

(16) ITPK1 converts Ins-1,3,4-P3 to Ins-1,3,4,6-P4
Reaction: I(1,3,4)P3 + ATP → I(1,3,4,6)P4 + ADP
Takes place in: cytosol
Enzyme or catalyst: ITPK1, inositol-1,3,4-trisphosphate 6-kinase activity (EC 2.7.1.159)
Inositol-tetrakisphosphate 1-kinase (ITPK1) phosphorylates Ins(1,3,4)P3 on O-6 to form Ins(1,3,4,6)P4, an essential molecule in the hexakisphosphate (InsP6) pathway.
Where:
  I(1,3,4,6)P4 = myo-inositol 1,3,4,6-tetrakisphosphate(8-)
PMID: 11042108, 18272466

(17) Cables link CDK5 and ABL1
Reaction: CDK5 + CABLES + ABL1 → CDK5:CABLES:ABL
Takes place in: cytosol
CDK5 and ABL1 enzyme substrate 1 (Cables1) is a negative regulator of cell proliferation. Loss of Cables1 function can lead to uncontrolled growth in vivo, observed in many human cancers, such as colon, lung and gynecological malignancies including ovarian and endometrial cancers (Sakamoto et al. 2008). Cables1 is up-regulated by progesterone and down-regulated by estrogen (Zukerberg et al. 2004). Cables1 is predominantly located in the nucleus of proliferating cells (Zukerberg et al. 2000, Wu et al. 2001) but some fully differentiated cells such as mature neurons have a significant proportion in the cytoplasm. Cables1 interacts with cyclin-dependent kinases (Cdk) 2, 3 and 5 (Wu et al. 2001, Matsuoka et al. 2000, Zukerberg et al. 2000). In neurons, Cables1 links Cdk5 and c-Abl, enhancing Cdk5 tyrosine-15 phosphorylation which results in increased Cdk5 activity, important in neurite outgrowth (Zukerberg et al. 2000). In proliferating cells, Cables1 links Cdk2 and Wee1, a dual specificity kinase. Phosphorylation of Cdk2 on tyrosine-15 by Wee-1 leads to decreased Cdk2 activity, Cables1 enhances this inhibitory phosphorylation (Wu et al. 2001). Cables1 has also been shown to interact with two regulators of apoptosis, p53 and p73. The physiological relevance of this interaction is not fully understood, but Cables1 augments p53-induced apoptosis in human osteosarcoma cells (Tsuji et al. 2002). Cables2 interacts with Cdk3, Cdk5 and c-Abl (Sato et al. 2002).
Where:
  CABLES = any of CABLES1, CABLES2
  CDK5:CABLES:ABL = complex of CDK5, ABL1, CABLES
PMID: 18059193, 10873625, 14729625, 11585773, 11955625, 10896159, 11706030

(18) Dual-specific AKAPs bind type I and II PKA regulatory subunits
Reaction: PKA tetramer + Dual-specific AKAPs → Dual-specific AKAPs:PKA tetramer
Takes place in: cytosol
Protein kinase A (PKA) refers to a family of multimeric enzyme complexes whose activity is dependent on the level of cyclic AMP (cAMP), hence PKA is also known as cAMP-dependent protein kinase (EC 2.7.11.11). PKA has several functions in the cell, including regulation of glycogen, sugar, and lipid metabolism.
PKA is a holoenzyme complex consisting of two regulatory and two catalytic subunits. When cAMP levela are low the holoenzyme remains intact and is inactive. When the concentration of cAMP rises (e.g. as a result of adenylate cyclase activation by G protein-coupled receptors coupled to Gs, or inhibition of phosphodiesterases that degrade cAMP) cAMP binds to two binding sites on the regulatory subunits, leading to the release and activation of the catalytic subunits. The regulatory subunits of PKA are also important for localizing the kinase inside the cell. A-kinase anchor proteins (AKAPs) bind to the regulatory subunits and to cytoskeletal structures or membranes, anchoring the enzyme complex to a particular subcellular compartment. Dual-specificity A kinase-anchoring proteins (AKAP1/D-AKAP1) and (AKAP10/D-AKAP2) interact with the type I and type II regulatory subunits of PKA (Huang et al. 1997). AKAP10 additionally has two regulator of G-protein signaling (RGS) domains, giving it the potential to coordinate a signaling complex that links cAMP signaling with G-protein-coupled receptor (GPCR) signaling (Burns-Hamuro et al. 2004).
Where:
  PKA tetramer = complex of 2 PKA regulatory subunit, 2 PRKACA,PRKACB,PRKACG
  PKA regulatory subunit = any of PRKAR1A, PRKAR1B, PRKAR2A, PRKAR2B
  PRKACA,PRKACB,PRKACG = any of PRKACA, PRKACB, PRKACG
  Dual-specific AKAPs = any of AKAP1, AKAP10
  Dual-specific AKAPs:PKA tetramer = complex of PKA tetramer, Dual-specific AKAPs
PMID: 9065479, 15488188, 11788480, 9326583

(19) Mitofusins trans-interact linking mitochondria prior to fusion
Reaction: 2 Mitofusins → Mitofusin complex
Takes place in: mitochondrial outer membrane
Mitochondria frequently fuse and divide (Bereiter-Hahn & Voth 1994); these processes affect morphology and are important for normal mitochondrial functions such as respiration, development and apoptosis. Mitofusins (MFNs) are mitochondrial GTPases that mediate mitochondrial outer membrane fusion. Mammals have two mitofusins; Mfn1-null or Mfn2-null mouse embryonic fibroblast cells show predominantly fragmented mitochondria and have greatly reduced mitochondrial fusion in vivo (Chen et al. 2003, 2005).
MFNs acts in trans to bring mitochondria into close proximity prior to fusion (Koshiba et al. 2004). They also tether the endoplasmic reticulum (ER) to mitochondria, cross-linking MFNs expressed on the mitochondrial outer membrane and ER membrane (de Brito & Scorrano 2008).
Where:
  Mitofusins = any of MFN2, MFN1
  Mitofusin complex = complex of 2 Mitofusins
PMID: 15899901, 8204911, 15297672, 12527753, 17331506, 11950885, 19052620

(20) SH2B proteins bind JAK2
Reaction: SH2B family + p-Y813-JAK2 → SH2B family:p-Y813-JAK2
Takes place in: cytosol
The SH2B family has 3 members sharing a common domain structure, including a dimerization domain, a pleckstrin homology (PH) region, and a SH2 domain. The SH2 domain binds phosphotyrosines of various signal-transducing proteins such as c-Kit, MPL, EpoR. All are able to bind JAK2 phosphorylated at Tyr-813 (Bersenev et al. 2008, Kurzer et al. 2004, 2006), inhibiting JAK2 proliferative signaling (Gery et al. 2009).
Where:
  SH2B family = any of SH2B3, SH2B2, SH2B1
  p-Y813-JAK2: with O4'-phospho-L-tyrosine at 813
  SH2B family:p-Y813-JAK2 = complex of SH2B family, p-Y813-JAK2
PMID: 18618018, 19293402, 16914724, 15121872, 9831170

(21) Adenylate Kinase 3 is a GTP-AMP phosphotransferase
Reaction: AMP + GTP → GDP + ADP
Takes place in: mitochondrial matrix
Enzyme or catalyst: AK3, nucleoside triphosphate adenylate kinase activity (EC 2.7.4.10)
GTP-AMP phosphotransferase, also called Adenylate kinase 3 catalyzes phosphate transfer from GTP to AMP (EC 2.7.4.10). A crystal structure is available (Choe et al. 2005).
PMID: 218813

(22) HP1 alpha binds Histone H3K9(me)3
Reaction: Histone H3 methylated at lysine-9 + CBX5 → HP1alpha:Histone H3 methylated at K9
Takes place in: nucleoplasm
Chromobox (CBX) genes encode members of the Heterochromatin Protein (HP) family. HP1 was discovered in Drosophila as a dominant suppressor of position-effect variegation and a major component of heterochromatin. The HP1 family is evolutionarily conserved, with members in fungi, plants and animals. Most animal species have several HP1 isoforms; humans have HP alpha, beta and gamme encoded by the genes CBX5, CBX1 and CBX3 respectively.
The HP1 amino-terminal chromodomain binds methylated lysine-9 of histone H3, causing transcriptional repression (Lachner et al. 2001). A crystal structure of human HP1 alpha in complex with H3K9(me)3 peptide is available (Amaya et al. 2008). The highly-conserved carboxy-terminal chromoshadow domain enables dimerization and also serves as a docking site for proteins involved in a wide variety of nuclear functions, from transcription to nuclear architecture.
Where:
  Histone H3 methylated at lysine-9 = any of MeK10-HIST1H3A (H3C1), MeK-HIST2H3A (H3C15), MeK-H3F3A (H3-3A)
  MeK10-HIST1H3A (H3C1): with N6-methyl-L-lysine at 10
  MeK-HIST2H3A (H3C15): with N6-methyl-L-lysine at 10
  MeK-H3F3A (H3-3A): with N6-methyl-L-lysine at 10
  HP1alpha:Histone H3 methylated at K9 = complex of Histone H3 methylated at lysine-9, CBX5
PMID: 11242053, 17224041

(23) Cables1 links CDK2 and WEE1
Reaction: Cdk2 + CABLES1 + Wee1 → CDK2:CABLES1:WEE1
Takes place in: nucleoplasm
CDK5 and ABL1 enzyme substrate 1 (Cables1) is a negative regulator of cell proliferation. Loss of Cables1 function can lead to uncontrolled growth in vivo, observed in many human cancers, such as colon, lung and gynecological malignancies including ovarian and endometrial cancers (Sakamoto et al. 2008). Cables1 is up-regulated by progesterone and down-regulated by estrogen (Zukerberg et al. 2004). Cables1 is predominantly located in the nucleus of proliferating cells (Zukerberg et al. 2000, Wu et al. 2001) but some fully differentiated cells such as mature neurons have a significant proportion in the cytoplasm. Cables1 interacts with cyclin-dependent kinases (Cdk) 2, 3 and 5 (Wu et al. 2001, Matsuoka et al. 2000, Zukerberg et al. 2000). In proliferating cells, Cables1 links Cdk2 and Wee1, a dual specificity kinase. Phosphorylation of Cdk2 on tyrosine-15 by Wee-1 leads to decreased Cdk2 activity; Cables1 enhances this inhibitory phosphorylation (Wu et al. 2001). Cables1 has also been shown to interact with two regulators of apoptosis, p53 and p73. The physiological relevance of this interaction is not fully understood, but Cables1 augments p53-induced apoptosis in human osteosarcoma cells (Tsuji et al. 2002). Cables2 interacts with Cdk3, Cdk5 and c-Abl (Sato et al. 2002).
Where:
  CDK2:CABLES1:WEE1 = complex of Cdk2, Wee1, CABLES1
PMID: 18059193, 10873625, 14729625, 11585773, 11955625, 10896159, 11706030

(24) MICAL1 produces NADP+, H2O2
Reaction: NADPH + O2 → NADP+ + H2O2
Takes place in: cytosol
Enzyme or catalyst: MICAL1:FAD, monooxygenase activity
MICAL1 is involved in cytoskeleton dynamics through its NADPH-dependent oxidase and F-actin depolymerizing activities. MICAL1 inhibits actin polymerization and promotes actin depolymerization (Hung et al. 2011). F-actin is thought to bind and stabilize the flavoprotein domain in MICAL's active conformation (Kolk & Pasterkamp 2007). Actin depolymerization mediated by MICAL1 is thought to be a consequence of H2O2 produced by MICAL1 NADPH oxidase activity (Nadella et al. 2005, Zucchini et al. 2011), rather than due to direct hydroxylation of actin methionine residues (Vitali et al. 2016).
Where:
  MICAL1:FAD = complex of FAD(3-), MICAL1
PMID: 26845023, 22116028, 17607945, 26935886, 21864500, 16275926

(25) ITPK1 converts Ins-3,4,5,6-P4 to Ins-1,3,4,5,6-P5
Reaction: I(3,4,5,6)P4 + ATP → ADP + I(1,3,4,5,6)P5
Takes place in: cytosol
Enzyme or catalyst: ITPK1, inositol-3,4,5,6-tetrakisphosphate 1-kinase activity (EC 2.7.1.134)
Inositol-tetrakisphosphate 1-kinase (ITPK1) can phosphorylate inositol polyphosphates Ins(3,4,5,6)P4 at position 1 to form Ins(1,3,4,5,6)P5. This reaction is thought to have regulatory importance, since Ins(3,4,5,6)P4 is an inhibitor of plasma membrane Ca2+-activated Cl- channels.
Where:
  I(3,4,5,6)P4 = 1D-myo-inositol 3,4,5,6-tetrakisphosphate(8-)
  I(1,3,4,5,6)P5 = myo-inositol 1,3,4,5,6-pentakisphosphate(10-)
PMID: 8662638, 18272466, 17616525

(26) ZFPM proteins bind GATA proteins
Reaction: GATA proteins + ZFPM1, ZFPM2 → ZFPM proteins:GATA proteins
Takes place in: nucleoplasm
The Friend of GATA (FOG) family of proteins are a highly-conserved family of large multitype zinc finger cofactors that bind to the amino zinc finger of GATA transcription factors, modulating their activity. GATA proteins are named for the DNA consensus sequence they recognize, (T/A)GATA(A/G). FOG/GATA protein interactions are essential for the development of many tissues. All six GATA family members are capable of interacting with both FOG-1 and FOG-2 (Tsang et al. 1997, Tevosian et al. 1999). Mutations that disrupt binding of GATA-1 to FOG-1 are associated with a syndrome of severe X-linked macrothrombocytopenia (Cantor & Orkin 2005) and in some cases dyserythropoietic anemia (Nichols et al. 2000). In addition to binding GAG proteins, FOGs interact with complexes containing the co-repressor C-terminal binding protein (CtBP) that are thought to coordinate histone modifications leading to a transcriptionally repressed state (Shi et al. 2003).
Where:
  GATA proteins = any of GATA1, GATA2, GATA3, GATA4, GATA5, GATA6
  ZFPM1, ZFPM2 = any of ZFPM1, ZFPM2
  ZFPM proteins:GATA proteins = complex of GATA proteins, ZFPM1, ZFPM2
PMID: 9230307, 12700765, 15659346, 9927674

(27) JMJD1C demethylates H3K9 mono- and di-methylation
Reaction: Histone H3 mono or di-methylated at K9 → Histone H3 mono- or unmethylated at K9
Takes place in: nucleoplasm
Enzyme or catalyst: JMJD1C, histone H3K9 demethylase activity (EC 1.14.11.66, 1.14.11.65)
JMJD1C specifically demethylates histone H3K9 mono- and di-methylation, thereby mediating transcriptional activation.
Where:
  Histone H3 mono or di-methylated at K9 = any of Histone H3 dimethylated at lysine-9, Histone H3 methylated at lysine-9
  Histone H3 dimethylated at lysine-9 = any of Me2K10-HIST1H3A (H3C1), Me2K10-HIST2H3A (H3C15), Me2K-10-H3F3A (H3-3A)
  Me2K10-HIST1H3A (H3C1): with N6,N6-dimethyl-L-lysine at 10
  Me2K10-HIST2H3A (H3C15): with N6,N6-dimethyl-L-lysine at 10
  Me2K-10-H3F3A (H3-3A): with N6,N6-dimethyl-L-lysine at 10
  Histone H3 mono- or unmethylated at K9 = any of Histone H3 methylated at lysine-9, Histone H3
  Histone H3 = any of HIST1H3A (H3C1), HIST2H3A (H3C15), H3F3A (H3-3A)
PMID: 20526338, 20530532

(28) p53, SIN3A and MYB form a complex
Reaction: MYB + SIN3A + TP53 Tetramer → p53:MYB:SIN3A
Takes place in: nucleoplasm
The DNA-binding domain of c-Myb binds the co-repressor protein SIN3A (Nomura et al. 2004). The tumor repressor p53 also binds MYB directly (Tanikawa et al. 2004), promoting formation of a trimeric SIN3A:c-Myb:p53 complex. This does not affect the ability of c-Myb to bind to DNA, but may represent the mechanism that allows p53 to to regulate specific Myb target genes.
c-Myb (gene symbol MYB) is highly conserved in all vertebrates and some invertebrate species (Lipsick 1996). It plays an important role in the control of proliferation and differentiation of hematopoietic progenitor cells (Duprey & Boettiger 1985); Down-regulation of c-Myb is believed to be critical for the commitment of cells to terminal differentiation (Oh & Reddy, 1999). c-Myb interacts with many other transcription factors including CBP, several CCAAT binding protein (c/EBP) family members, and Ets family proteins such as Ets-2 (Oh & Reddy, 1999).
Loss of c-Myb function results in embryonic lethality due to failure of fetal hepatic hematopoiesis (Mucenski et al. 1991).
Where:
  TP53 Tetramer = complex of 4 TP53
  p53:MYB:SIN3A = complex of MYB, SIN3A, TP53 Tetramer
PMID: 2413449, 19252138, 1709592, 16597594, 14761981, 15509555, 8710361, 10378697, 20599537

(29) REST recruits the BHC complex
Reaction: REST:REST DNA binding sites + BHC complex → BHC complex:REST:REST DNA binding sites
Takes place in: nucleoplasm
The BHC (BRAF-HDAC) complex is involved in the repression of neuronal-specific genes during development. It is recruited by RE1-silencing transcription factor (REST) to mediate the repression of REST-responsive genes. The BHC complex includes histone deacetylases (HDACs) 1 and 2, and the histone demethylase KDM1A (also knowns as BHC110, LSD1 or AOF2). KDM1A demethylates both Lys-4 (H3K4me) and Lys-9 (H3K9me) of histone H3, acting as a coactivator or a corepressor, depending on the context. Corepressor for element-1-silencing transcription factor (CoREST) is an essential component of the BHC complex, enhancing the association with nucleosomes (Lee et al. 2005).
REST is a modular transcriptional regulator that recruits CoREST and other regulatory cofactors to activate or repress transcription through dynamic epigenetic mechanisms (Ballas & Mandel 2005).
Where:
  REST:REST DNA binding sites = complex of RCOR1, REST DNA binding sites
  BHC complex = complex of HDAC1:HDAC2, PHF21A, HMG20B, KDM1A, RCOR1
  HDAC1:HDAC2 = complex of HDAC2, HDAC1
  BHC complex:REST:REST DNA binding sites = complex of REST:REST DNA binding sites, BHC complex
PMID: 16079794, 12032298, 16150588

Genes (sub-pathways included) (140): ABL1, AK3, AKAP1, AKAP10, CABLES1, CABLES2, CAPZA1, CAPZA2, CAPZB, CARMIL1, CBX5, CDC42, CDK2, CDK5, CENPE, DOCK1, DOCK10, DOCK11, DOCK2, DOCK3, DOCK4, DOCK5, DOCK6, DOCK7, DOCK8, DOCK9, EHD1, EHD2, EHD3, GATA1, GATA2, GATA3, GATA4, GATA5, GATA6, H3-3A, H3C1, H3C15, HBB, HBD, HBE1, HBG1, HBG2, HDAC1, HDAC2, HMG20B, IFNA1, IFNA10, IFNA13, IFNA14, IFNA16, IFNA17, IFNA2, IFNA21, IFNA4, IFNA5, IFNA6, IFNA7, IFNA8, IFNB1, IRF1, IRF2, ITPK1, JAK2, JMJD1C, KDM1A, KIF11, KIF12, KIF13B, KIF15, KIF16B, KIF18A, KIF18B, KIF19, KIF1A, KIF1B, KIF1C, KIF20A, KIF20B, KIF21A, KIF21B, KIF22, KIF23, KIF25, KIF26A, KIF26B, KIF27, KIF28P, KIF2A, KIF2B, KIF2C, KIF3A, KIF3B, KIF3C, KIF4A, KIF4B, KIF5A, KIF5B, KIF5C, KIF6, KIF9, KIFAP3, KIFC1, KIFC2, KLC1, KLC2, KLC3, KLC4, MAFF, MAFG, MAFK, MFN1, MFN2, MICAL1, MYB, NFE2, PHF21A, PRKACA, PRKACB, PRKACG, PRKAR1A, PRKAR1B, PRKAR2A, PRKAR2B, RAB5A, RAC1, RACGAP1, RAD51B, RAD51C, RBSN, RCOR1, SH2B1, SH2B2, SH2B3, SIN3A, TP53, VPS45, WEE1, ZFPM1, ZFPM2

Pathway: Factors involved in megakaryocyte development and platelet production
Reactome R-HSA-983231

Part of: Hemostasis
Child pathways:
- Kinesins

Megakaryocytes (MKs) give rise to circulating platelets (thrombocytes) through terminal differentiation of MKs which release cytoplasmic fragments as circulating platelets. As MKs mature they undergo endoreduplication (polyploidisation) and expansion of cytoplasmic mass to cell sizes larger than 50-100 microns, and ploidy ranges up to 128 N. As MKs mature, the polyploid nucleus becomes horseshoe-shaped, the cytoplasm expands, and platelet organelles and the demarcation membrane system are amplified. Proplatelet projections form which give rise to de novo circulating platelets (Deutsch & Tomer 2006).
The processes of megakaryocytopoiesis and platelet production occur within a complex microenvironment where chemokines, cytokines and adhesive interactions play major roles (Avecilla et al. 2004). Megakaryocytopoiesis is regulated at several levels including proliferation, differentiation and platelet release (Kaushansky 2003). Thrombopoietin (TPO/c-Mpl ligand) is the most potent cytokine stimulating proliferation and maturation of MK progenitors (Kaushansky 2005) but many other growth factors are involved. MK development is controlled by the action of multiple transcription factors. Many MK-specific genes are co-regulated by GATA and friend of GATA (FOG), RUNX1 and ETS proteins. Nuclear factor erythroid 2 (NF-E2), which has an MK-erythroid specific 45-kDa subunit, controls terminal MK maturation, proplatelet formation and platelet release (Schulze & Shivdasani 2004). NF-E2 deficient mice have profound thrombocytopenia (Shiraga et al. 1999). MYB (c-myb) functions with EP300 (p300) as a negative regulator of thrombopoiesis (Metcalf et al. 2005). During MK maturation, internal membrane systems, granules and organelles are assembled. Cytoplasmic fragmentation requires changes in the MK cytoskeleton and formation of organelles and channels. Individual organelles migrate from the cell body to the proplatelet ends, with approximately 30 percent of organelles/granules in motion at any given time (Richardson et al. 2005).
PMID: 10613901, 12871295, 17934486, 14702636, 16322778, 16856888, 15665109, 16118320, 15354260, 17635743